The TMEM39A or SUSR2 (TMEM39A) Family (TC 9.B.385)
==================================================

Transporter Classification Database family. Class 9: Incompletely Characterized Transport Systems; subclass 9.B: Putative transport proteins. 5 transport systems.

9.B.385.1.1  The TMEM39A or SUSR2 protein of 488 aas and 8 TMSs in a 4 + 2 + 2 TMS arrangement. It plays a role in cell physiology and pathology (see the family description). A cell penetrating peptide has been derived from it (see TC# 1.D.124). The ER-localized TMEM39A/SUSR2 regulates autophagy by controlling trafficking of the PtdIns(4)P phosphatase SAC1 (Miao et al. 2020).
  Example: TMEM39a of Homo sapiens
  Protein: TMEM39A (Q9NV64) - Transmembrane protein 39A - Homo sapiens (Human) - 8 TMS - Membrane / Multi-pass membrane protein

9.B.385.1.2  Uncharacterized protein of 442 aas and 8 TMSs in a 4 + 2 + 2 TMS arrangement.
  Example: UP of Salpingoeca rosetta
  Protein: XP_004991552.1 - uncharacterized protein PTSG_07750 - Salpingoeca rosetta - 7 TMS

9.B.385.1.3  Uncharacterized protein of 417 aas and 8 TMSs in a 4 + 2 + 2 TMS arrangement.
  Example: UP of Acanthamoeba castellanii
  Protein: XP_004337646.1 - hypothetical protein ACA1_377370 - Acanthamoeba castellanii str. Neff - 8 TMS

9.B.385.1.4  Membrane protein of 8 TMSs in a 4 + 2 + 2 TMS arrangement.
  Example: Membrane protein of Tetrahymena thermophila
  Protein: XP_001022045.3 - transmembrane protein, putative - Tetrahymena thermophila SB210 - 7 TMS

9.B.385.1.5  Uncharacterized protein (fragment?) of 356 aas and 6 - 8 TMSs.
  Example: UP of Aphanomyces euteiches
  Protein: KAF0742818.1 - hypothetical protein Ae201684_002220 - Aphanomyces euteiches - 7 TMS